Organism: Bos taurus
Type: enzyme
General function: Involved in nucleic acid binding

Associated metabolites
trans-Aconitic acid; Zinc

Protein: KLF10 protein (gene KLF10, UniProt A6QQG6, BMDBP01778)